MNXR174731: monosaccharide-transporting ATPase

Reaction: N-acetyl-alpha-D-mannosamine (MNXM1105880) [side 1] + H(+) (MNXM1) [side 1] + ADP (MNXM40333) [side 1] + phosphate (MNXM9) [side 1] = N-acetyl-alpha-D-mannosamine (MNXM1105880) [side 2] + ATP (MNXM3) [side 1] + H2O (WATER) [side 1]
Mass and charge balanced. Transport between compartments.
Compounds:
- N-acetyl-alpha-D-mannosamine (MNXM1105880; chebi:41112), C8H15NO6, charge 0, SMILES CC(=O)N[C@H]1[C@@H](O)[C@H](O)[C@@H](CO)O[C@@H]1O
- H(+) (MNXM1; mnx:PROTON), H, charge 1, SMILES [H+]
- ADP (MNXM40333; chebi:456216), C10H12N5O10P2, charge -3, SMILES NC1=NC=NC2=C1N=CN2[C@@H]1O[C@H](COP(=O)([O-])OP(=O)([O-])[O-])[C@@H](O)[C@H]1O
- phosphate (MNXM9; chebi:43474), HO4P, charge -2, SMILES [H]OP(=O)([O-])[O-]
- ATP (MNXM3; chebi:30616), C10H12N5O13P3, charge -4, SMILES NC1=NC=NC2=C1N=CN2[C@@H]1O[C@H](COP(=O)([O-])OP(=O)([O-])OP(=O)([O-])[O-])[C@@H](O)[C@H]1O
- H2O (WATER; mnx:WATER), H2O, charge 0, SMILES [H]O[H]
EC numbers: 3.6.3.17 (Transferred entry: 7.5.2.8)

The same reaction in each source database:
- ModelSEED rxn18409 (monosaccharide-transporting ATPase; 3.6.3.17-RXN.ce.metaexp.CPD-13462_CPD-13462; ATP phosphohydrolase (monosaccharide-importing)): H2O [inside] + ATP [inside] + N-acetyl-alphaD-mannosamine [outside] = ADP [inside] + Phosphate [inside] + H+ [inside] + N-acetyl-alphaD-mannosamine [inside]
